MNXR104953: Tachysterol 3 formation

Reaction: tachysterol 3 = previtamin D3
Mass and charge balanced.
Compounds:
- tachysterol 3 (MNXM21968; chebi:166835), C27H44O, charge 0, SMILES CC1=C(/C=C/C2=CCC[C@]3(C)[C@@H]([C@H](C)CCCC(C)C)CC[C@@H]23)C[C@@H](O)CC1
- previtamin D3 (MNXM727723; chebi:8403), C27H44O, charge 0, SMILES CC1=C(/C=C\C2=CCC[C@]3(C)[C@@H]([C@H](C)CCCC(C)C)CC[C@@H]23)C[C@@H](O)CC1

The same reaction in each source database:
- BiGG TS3 (Tachysterol 3 formation): Tachysterol 3 = Previtamin D3
- VMH TS3: Previtamin D3 => Tachysterol 3
